Candidate Homo sapiens genes, from OCR of the figure and alias matching: LAP, RHOA, MAP3K7, MTOR, SMAD2, SMAD3, SIRT1, MKKS, SMAD7, SMAD6, SMURF2, DEPTOR, SMAD4, SIRT3, SIRT7, SIRT2, SIRT5, SIRT6, SIRT4, RELB, RHEB, HLA-DRB1, NLRP3, ATG5, ATG7, MASP1, MASP2, ADAM10, C3, GSDMD, C2, C5, C9

Caption: (a) The core regulatory pathways involved skin inflammaging (including NF-κB/RIG-I, mTOR, TGF-β, AMPK–SIRTs pathways). Created in BioRender. Ren, Q. (2024) https://BioRender.com/s82l596. (b) The other regulatory pathways of skin inflammaging (including complement system, NLRP3, Notch, JAK–STAT, and MAPK pathways). Created in BioRender. Ren, Q. (2024) https://BioRender.com/h71i391
Paper: Natural Modulators of Key Signaling Pathways in Skin Inflammageing. Qianqian Ren, et al. Clin Cosmet Investig Dermatol. 2024;17(NA). PMC11663375, F3
Pathway figure: The core regulatory pathways involved skin inflammaging (including NFKB/RIG-I, mTOR, TGFB, AMPK–SIRTs pathways)
